Shank1 (MGI:MGI:3613677)
GO-CAM causal activity model. Organism: Mus musculus.

Annotated activities:
- Shank1 acts causally upstream of or within negative regulation of actin filament bundle assembly [direct assay: PMID 19208628]
Other statements:
- Shank1 (located in postsynaptic membrane) [direct assay: PMID 15950311]